Organism: Homo sapiens
Source: UniProt tissue, tissue

Members (3):
- CACNA1G, ITPRIPL1, TPT1

Category: Tumoral cells